3,5-dimethylorsellinate (cpd34344) in ModelSEED biochemistry

formula C10H11O4, charge -1, mass 195.194; SMILES Cc1c(C)c(C(=O)[O-])c(O)c(C)c1O; InChIKey NZGSNQJCTOMELT-UHFFFAOYSA-M

Synonyms: 2,4-dihydroxy-3,5,6-trimethylbenzoate; 3,5-dimethylorsellinic acid

MetaCyc CPD-17316; ChEBI 131856

Formed in:
- 2 S-Adenosyl-L-methionine + Acetyl-CoA + 3 Malonyl-CoA => 4 CoA + 3 CO2 + 2 S-Adenosyl-homocysteine + 3,5-dimethylorsellinate (rxn42512)
Consumed in:
- O2 + Donor-H2 + 3,5-dimethylorsellinate <=> H2O + Acceptor + 4,6-dihydroxy-2-(hydroxymethyl)-3,5-dimethylbenzoate (rxn42826)
- Farnesyldiphosphate + 3,5-dimethylorsellinate => PPi + H+ + (3R)-3-farnesyl-6-hydroxy-2,3,5-trimethyl-4-oxocyclohexa-1,5-diene-1-carboxylate (rxn52824)
- O2 + Reduced flavin + 3,5-dimethylorsellinate <=> H2O + H+ + Flavin + 4,6-dihydroxy-2-(hydroxymethyl)-3,5-dimethylbenzoate (rxn59970)